Zp2 (MGI:MGI:99214)
GO-CAM causal activity model. Organism: Mus musculus.

Annotated activities:
- Zp2 acts causally upstream of or within binding of sperm to zona pellucida [direct assay: PMID 11739644]
- Zp2 has protein binding; input Acr [physical interaction: PMID 11739644]